MNXR181789: aldehyde dehydrogenase [NAD(P)+]

Reaction: (9Z)-octadecenoate (MNXM1364393) + 2 H(+) (MNXM1) + NADPH (MNXM738702) = NADP(+) (MNXM5) + cis-9-octadecenal (MNXM737572) + H2O (WATER)
Mass and charge balanced.
Compounds:
- (9Z)-octadecenoate (MNXM1364393; chebi:30823), C18H33O2, charge -1, SMILES CCCCCCCC/C=C\CCCCCCCC(=O)[O-]
- H(+) (MNXM1; mnx:PROTON), H, charge 1, SMILES [H+]
- NADPH (MNXM738702; chebi:57783), C21H26N7O17P3, charge -4, SMILES NC(=O)C1=CN([C@@H]2O[C@H](COP(=O)([O-])OP(=O)([O-])OC[C@H]3O[C@@H](N4C=NC5=C4N=CN=C5N)[C@H](OP(=O)([O-])[O-])[C@@H]3O)[C@@H](O)[C@H]2O)C=CC1
- NADP(+) (MNXM5; chebi:58349), C21H25N7O17P3, charge -3, SMILES NC(=O)C1=CC=C[N+]([C@@H]2O[C@H](COP(=O)([O-])OP(=O)([O-])OC[C@H]3O[C@@H](N4C=NC5=C4N=CN=C5N)[C@H](OP(=O)([O-])[O-])[C@@H]3O)[C@@H](O)[C@H]2O)=C1
- cis-9-octadecenal (MNXM737572; metacycM:CPD-12667), C18H34O, charge 0, SMILES CCCCCCCC/C=C\CCCCCCCC=O
- H2O (WATER; mnx:WATER), H2O, charge 0, SMILES [H]O[H]
EC numbers: 1.2.1.5 (aldehyde dehydrogenase [NAD(P)(+)])

The same reaction in each source database:
- ModelSEED rxn36472 (aldehyde dehydrogenase [NAD(P)+]; ALDEHYDE-DEHYDROGENASE-NADORNOP+-RXN.c.metaexp.CPD-12667_NADP_NADPH_OLEATE-CPD; ALDH; aldehyde:NAD(P)+ oxidoreductase): H2O + NADP + 9-octadecenal = NADPH + 2 H+ + Oleate
